Pathway analysis for different organisms
Comparative genomics reveals multiple pathways to mutualism for tick-borne pathogens. Svetlana Lockwood, et al. BMC Genomics. 2016;17:481. PMC4930560, F4

Pathway analysis for different organisms. Thick black or gray arrows – enzyme-dependent subpaths; thin black arrows – enzyme-independent conversions; dashed arrows – other metabolic paths. Ovals – intermediate products; rectangles – enzymes of interest; rounded rectangles – major metabolic paths. a Part of nicotinate and nicotinamide metabolism pathway (KEGG:ko00760). This subpath is present in Anaplasma, Ehrlichia, Francisella, and Coxiella spp. In Francisella and Coxiella – from L-asparate to nicotinate D-ribonucleotide. In Anaplasma and Ehrlichia – from glycerone-P to nicotinate D-ribonucleotide. The path is absent in Bartonella, Rickettsia, and Borrelia spp. b, c Two subpaths of arginine and proline metabolism pathways (KEGG:ko00330). Both are present in Anaplasma, Ehrlichia, Francisella, and Coxiella spp. while absent in Rickettsia, Borrelia, and Bartonella spp., which can complete only the gray arrow path in B. d Part of alanine, aspartate, and glutamate metabolism pathway (KEGG:ko00250). Present in Anaplasma, Ehrlichia, Francisella, and Coxiella spp. while absent in Rickettsia, Borrelia, and Bartonella spp
